Complex: High-throughput cluster 308
Organism: Saccharomyces cerevisiae S288C
Source: YHTP2008, clusters from affinity purification and mass spectrometry

Subunits:
1. UBA1
2. YDR415C